Pathway: L-arginine biosynthesis
Organism: Anser anser anser (Western greylag goose)

Class: Amino-acid biosynthesis

Sub-pathway: L-arginine from L-ornithine and carbamoyl phosphate
Step 3 of 3: Argininosuccinate lyase, gene ASL, UniProt P33110, EC 4.3.2.1
  2-(N(omega)-L-arginino)succinate = fumarate + L-arginine [RHEA:24020] PMID:16101585
  Function: Delta crystallin, the principal crystallin in embryonic lens, is found only in birds and reptiles. This protein also functions as an enzymatically active argininosuccinate lyase.
